Aspirin (cpd01006) in ModelSEED biochemistry

formula C9H7O4, charge -1, mass 179.0; SMILES CC(=O)Oc1ccccc1C(=O)[O-]; InChIKey BSYNRYMUTXBXSQ-UHFFFAOYSA-M

Synonyms: 2-(acetyloxy)benzoate; 2-(acetyloxy)benzoic acid; 2-Acetoxybenzenecarboxylic acid; 2-acetoxybenzenecarboxylic acid; 2-acetoxybenzoic acid; ASA; Acetylsalicylate; Acetylsalicylic acid

KEGG C01405; MetaCyc CPD-524; ChEBI 13719

Formed in:
- Acetate + Saligenin => H2O + Aspirin (rxn12299)
- Aspirin [outside] <=> Aspirin [inside] (rxn12410)
Consumed in:
- H2O + Aspirin => Acetate + H+ + SALC (rxn02108, EC 3.1.1.55)
- Aspirin + L-seryl-[protein] <=> SALC + O-acetyl-L-seryl-[protein] (rxn54675)
- Aspirin + L-lysyl-[protein] <=> H+ + SALC + N(6)-acetyl-L-lysyl-[protein] (rxn54676)